Organism: Citrobacter rodentium (strain ICC168) (Citrobacter freundii biotype 4280)

Member: Phosphate propanoyltransferase, gene pduL (ROD_21331), UniProt D2TPR5, EC 2.3.1.222
  propanoyl-CoA + phosphate = propanoyl phosphate + CoA [RHEA:28046]
  Cofactors: Zn(2+)
  Location: Bacterial microcompartment
Member: Propionate kinase, gene pduW (ROD_21431), UniProt D2TPS5, EC 2.7.2.15
  propanoate + ATP = propanoyl phosphate + ADP [RHEA:23148]
  Location: Cytoplasm
  Function: Works with phosphate acetyltransferase (pta) to capture exogenous propionate and regenerate propionyl-CoA during degradation of 1,2-propanediol (1,2-PD).
  Evidence for the pathway: curator inference

Pathway: 1,2-propanediol degradation (polyol metabolism) in Citrobacter rodentium (strain ICC168) (Citrobacter freundii biotype 4280).
